Reaction: (2E)-2-hydroxypenta-2,4-dienoate + 2 H(+) + benzoate = HPK + H2O
Mass and charge balanced.
Compounds:
- (2E)-2-hydroxypenta-2,4-dienoate (MNXM1107795; chebi:60886), C5H5O3, charge -1, SMILES C=C/C=C(/O)C(=O)[O-]
- H(+) (MNXM1; mnx:PROTON), H, charge 1, SMILES [H+]
- benzoate (MNXM217; chebi:16150), C7H5O2, charge -1, SMILES O=C([O-])C1=CC=CC=C1
- HPK (MNXM1371071; chebi:228828), C12H10O4, charge 0, SMILES O=C(O)C(=O)/C=C/CC(=O)C1=CC=CC=C1
- H2O (WATER; mnx:WATER), H2O, charge 0, SMILES [H]O[H]

The same reaction in each source database:
- ModelSEED: H2O + 2,6-Dioxo-6-phenylhexa-3-enoate = H+ + Benzoate + Oxopent-4-enoate

Names: 2,6-dioxo-6-phenylhexa-3-enoate benzoylhydrolase; 2,6-Dioxo-6-phenylhexa-3-enoate benzoylhydrolase; R02606; 2,6-dioxo-6-phenylhexa-3-enoate hydrolase
EC numbers: 3.7.1.8 (2,6-dioxo-6-phenylhexa-3-enoate hydrolase)
Source identifiers: ModelSEED rxn01898
MetaNetX MNXR151143
